Candidate Homo sapiens genes, from OCR of the figure and alias matching: TRPV1, EGFR, BID, ATM, NGF, RAC1, PDK1, XBP1, ATF6, ATF4, UNK
Candidate Mus musculus genes, from OCR of the figure and alias matching: Trpv1, Egfr, Bid, ras, Atm, Ngf, Rac1, soc, Pdk1, Xbp1, Atf6, Atf4, Unk, Apk

Caption: Activation of the TRPV1 ligand-gated ion channel and subsequent [Ca2+]i and protein signaling influence the balance between proliferation and apoptosis. Mitochondrial dysfunction, ER stress, transcription factor activation, and nuclear activity promote caspase activation and the consequent DNA degradation, which are characteristic of apoptotic cell death. TRPV1 protein signaling upon activation induces the release of ATP, which binds to the P2Y2 receptor and activates a kinase signaling cascade, leading to ER Ca2+ release and Akt activation. TRPV1 also activates EGFR and its associated protein signaling pathway, which upregulates ERK 1/2. Akt and ERK 1/2 contribute to cell proliferation. All cytosolic signaling pathways associated with the proliferative and apoptotic effects of TRPV1 activation are shown.
Paper: Calcium Entry through TRPV1: A Potential Target for the Regulation of Proliferation and Apoptosis in Cancerous and Healthy Cells. Kevin Zhai, et al. Int J Mol Sci. 2020 Jun;21(11):4177. PMC7312732, F6
Pathway figure: Activation of the TRPV1 ligand-gated ion channel and subsequent [Ca2+]i and protein signaling influence the balance between proliferation and apoptosis
